Transport systems of one family in the Transporter Classification Database (β-Barrel Porins).

OmpJ-related outer membrane channel
  Example: OmpJ-like porin of Pelobacter carbinolicus [δ-Proteobacteria]
  Substrates: molecule
  Protein: Q39ZV2 - Outer membrane channel, OmpJ-related protein - Pelobacter carbinolicus (strain DSM 2380 / Gra Bd 1) - 1 TMS

LamB porin family protein
  Example: LamB porin family protein of Pelobacter propionicus [δ-Proteobacteria]
  Substrates: molecule
  Protein: A1ALD2 - LamB porin family protein, putative - Pelobacter propionicus (strain DSM 2379) - 1 TMS

Putative porin
  Example: Putative porin of Geobacter uraniireducens [δ-Proteobacteria]
  Substrates: molecule
  Protein: A5GDM1 - Putative uncharacterized protein - Geobacter uraniireducens (strain Rf4) - 1 TMS

Putative porin
  Example: Putative porin of Desulfovibrio vulgaris [δ-Proteobacteria]
  Substrates: molecule
  Protein: B8DRE7 - Putative uncharacterized protein - Desulfovibrio vulgaris (strain Miyazaki F / DSM 19637) - 1 TMS

Putative porin of 433 aas
  Example: Putative porin of Syntrophus aciditrophicus [Proteobacteria]
  Substrates: molecule
  Protein: Q2LWR5 - Hypothetical exported protein - Syntrophus aciditrophicus (strain SB) - 1 TMS

Putative outer membrane porin of 608 aas and 16 beta-TMSs
  Example: OMP of Myxococcus xanthus [Proteobacteria]
  Substrates: molecule
  Protein: Q1DFS2 - Putative uncharacterized protein - Myxococcus xanthus (strain DK 1622) - 1 TMS

Outer membrane homotrimeric porin with a preference for anionic sugars, DVU0799, of 466 aas (Zeng et al. 2017).
  Example: DVU0799 of Desulfovibrio vulgaris (strain Hildenborough)
  Protein: Q72DY0 - Uncharacterized protein - Desulfovibrio vulgaris (strain Hildenborough / ATCC 29579 / DSM 644 / NCIMB 8303) - 1 TMS

Together, these records describe The Delta-Proteobacterial Porin (Delta-Porin) Family (TC 1.B.61).